SynGO synapse annotation of Camk4
GO-CAM causal activity model. Organism: Rattus norvegicus.
Rationale: The study utilizes a newly made antibody against Calcium /Calmodulin kinase IV and studies the protein's localization in neuronal tissue using pre-embedding DAB staining for electron microscopy. At the subcellular level, the authors report that Ca2+/calmodulin-dependent protein kinase IV-like immunoreactivity appeared in the nuclei of neurons in the various brain regions, and immunopositive reactivity, although less strong, is also observed in dendritic processes, but axon terminals do not show immunoreactivity. Figures 15-18 show profiles of axon terminals containing vesicles making synapses with immunoreactive dendrites. Figures 15, 16, 17 state that the staining is seen on microtubules. 30/10/2017 Pim - Because synapses are show close to the dendritic staining, I allow this annotation against term 'postsynapse (GO:0098794)'.. Experimental description: Nine rats (male Wistar Dawley, Nippon Bio-sup. Center, Tokyo, Japan, seven weeks) were used in the immunohistochemical study.
Gene products: Camk4

Annotated activities:
1. activity of Camk4 [electron microscopy, immunodetection assay: PMID 7477923]
   occurs in: postsynapse (part of glutamatergic synapse (part of cerebral cortex)) [PMID 7477923]
2. activity of Camk4 [electron microscopy, immunodetection assay: PMID 7477923]
   occurs in: postsynapse (part of glutamatergic synapse (part of hippocampal formation)) [PMID 7477923]